Text mining of the figure suggests these Homo sapiens genes: MEG3, NLRP3, FADD, EGFR, SRC, TRADD, GSDMD, STAT3, BAX, G6PD, CAV1, GSDME, PRKCQ, CCR7
Text mining of the figure suggests these Mus musculus genes: Meg3, Nlrp3, Fadd, Egfr, Src, Tradd, Gsdmd, ras, Stat3, Bax, Acc, Gsdme, Prkcq, Ccr7

Caption: The key pyroptosis and anoikis pathways in triple-negative breast cancer (TNBC). a Maternally expressed gene 3 (MEG3) activates the NLR family, pyrin domain containing 3 (NLRP3)/procaspase-1/apoptosis-associated speck-like protein containing a CRAD (ASC) complex, procaspase-1 is converted to caspase-1, and pyroptosis is induced via gasdermin D (GSDMD). In addition, caspase-11 and caspase-4/5 can also induce pyroptosis via GSDMD. Inhibition of mitochondrial signal transducer and activator of transcription 3 (STAT3) phosphorylation can increase reactive oxygen species (ROS) levels, activate bak and B-cell lymphoma 2 (Bcl-2) targets, activate caspase-9 and caspase-3 in the presence of cytochrome c (Cyt-c), and ultimately promote the cleavage of gasdermin E (GSDME), to transform apoptosis into pyroptosis. In addition, procaspase-8 can also activate caspase-3 to induce pyroptosis via GSDME. The above pyroptosis will eventually cause the death of TNBC cells. b cFLIP inhibits the production of anoikis by inhibiting the conversion of procaspase-8/fas associated via death domain (FADD)/TNFRSF1A associated via death domain (TRADD) complex to caspase-8. After epidermal growth factor receptor (EGFR) is activated, it inhibits the phosphorylation of Tyr705 on STAT3 and resists anoikis. EGFR and SRC/FAK activate the PI3K/Akt pathway, mediate late Bcl-2 interacting mediator of cell death (BIM) degradation, activate myeloid cell leukemia-1 (Mcl-1)/B-cell lymphoma-extra large (Bcl-xL)/Bcl-2, reduce Bax/Bak activity, and inhibit the production of anoikis. SRC/FAK also activates the Ras/Raf/MEK/extracellular signal-regulated kinase (ERK) pathway, relieves the inhibitory effect of proteasome on Mcl-1/Bcl-xL/BCL-2, reduces the activity of Bax/Bak, and inhibits anoikis. In addition, caveolin-1 (cav-1) can also restore the activity of Mcl-1/Bcl-xL/BCL-2 and ultimately inhibit anoikis. After adenosine 5′-monophosphate-activated protein kinase (AMPK) is activated, it can reduce glucose-6-phosphate dehydrogenase (G6PD) and increase phospho-acetyl-CoA carboxylase (p-ACC) and finally activate anoikis. In addition, the overexpression of protein kinase c theta (PRKCQ)/protein kinase C theta (PKCθ), C-X-C motif chemokine receptor 4 (CXCR4), C–C motif chemokine receptor 7 (CCR7) and integrin-β1 will inhibit anoikis. The production of the above anoikis will eventually cause the death of TNBC cells
Paper: Targeting regulated cell death (RCD) with small-molecule compounds in triple-negative breast cancer: a revisited perspective from molecular mechanisms to targeted therapies. Minru Liao, et al. J Hematol Oncol. 2022;15:44. PMC9006445, F4
Pathway figure: Targeting regulated cell death (RCD) with small-molecule compounds in triple-negative breast cancer: a revisited perspective from molecular mechanisms to targeted therapies
